CPLX0-7748 (cpd29151) in ModelSEED biochemistry

MetaCyc CPLX0-7748

Formed in:
- CPXR-MONOMER + PHOSPHO-CPXA <=> CPLX0-7748 + CPXA-MONOMER (rxn27768)
Consumed in:
- H2O + CPLX0-7748 <=> Phosphate + H+ + CPXR-MONOMER (rxn42118)